Vascular tissue, lateral root primordium
Arabidopsis thaliana, GreenCells

Tissue: lateral root primordium

Markers from single-cell data (lncRNA) (1):
- AT3G06355 (ncRNA)
